MNXR199522: orsellinate-depside hydrolase

Reaction: 2 H(+) + 2 orsellinate + Isoevernic acid = Umbilicaric acid + 2 H2O
Mass and charge balanced.
EC numbers: 3.1.1.40 (orsellinate-depside hydrolase)

The same reaction in each source database:
- MetaCyc RXN-22771: umbilicarate + 2 H2O => 2 orsellinate + 2-O-methylorsellinate + 2 H+
